TRAPPC4
Organism: Homo sapiens
Identifier: Q9Y296
Protein name: Trafficking protein particle complex subunit 4

Regulation collected from pathway and interaction resources:
1. Binding partners, no direction known: PRSS23 [HPRD, SPIKE; PMID 16169070]; TRAPPC12 [HINT, Lit-BM-17; PMID 21525244, 33961781, 26186194]; TRAPPC6A [Lit-BM-17, SPIKE; PMID 17110339, 17145710]

Intercellular roles and location: intracellular